MNXR168269: tRNA(Ser) (uridine(44)-2'-O)-methyltransferase

Reaction: uridine(44) in tRNA(Ser) (MNXM1090051) + S-adenosyl-L-methionine (MNXM1363767) = 2'-O-methyluridine(44) in tRNA(Ser) (MNXM1090052) + S-adenosyl-L-homocysteine (MNXM1102167)
Not balanced or not checked.
Compounds:
- uridine(44) in tRNA(Ser) (MNXM1090051; rheaG:10339)
- S-adenosyl-L-methionine (MNXM1363767; chebi:59789), C15H23N6O5S, charge 1, SMILES C[S+](CC[C@H]([NH3+])C(=O)[O-])C[C@H]1O[C@@H](N2C=NC3=C2N=CN=C3N)[C@H](O)[C@@H]1O
- 2'-O-methyluridine(44) in tRNA(Ser) (MNXM1090052; rheaG:10340)
- S-adenosyl-L-homocysteine (MNXM1102167; chebi:57856), C14H20N6O5S, charge 0, SMILES NC1=NC=NC2=C1N=CN2[C@@H]1O[C@H](CSCC[C@H]([NH3+])C(=O)[O-])[C@@H](O)[C@H]1O
EC numbers: 2.1.1.211 (tRNA(Ser) (uridine(44)-2'-O)-methyltransferase)

The same reaction in each source database:
- Rhea 43100: uridine(44) in tRNA(Ser) + S-adenosyl-L-methionine = 2'-O-methyluridine(44) in tRNA(Ser) + S-adenosyl-L-homocysteine + H(+)
